D-alanine degradation in Escherichia coli O45:K1 (strain S88 / ExPEC)

Class: Amino-acid degradation

Sub-pathway: NH(3) and pyruvate from D-alanine
Step 1 of 1: D-amino acid dehydrogenase, gene dadA (ECS88_1252), UniProt B7MK86, EC 1.4.99.-
  a D-alpha-amino acid + A + H2O = a 2-oxocarboxylate + AH2 + NH4(+) [RHEA:18125]
  Cofactors: FAD
  Function: Oxidative deamination of D-amino acids.
